Organism: Escherichia coli K-12 MG1655

Reactions
Ammonia + 2 Water + 6 Ferricytochrome c + Ferricytochrome c <=> Nitrite + 6 Ferrocytochrome c + 6 Hydrogen ion + Ferrocytochrome c

Metabolites
Ammonia; Ferricytochrome c; Ferrocytochrome c; Hydrogen ion; Nitrite; Water

Protein: heme lyase (NrfEFG) for insertion of heme into c552, subunit NrfE (nrfE, b4074, UniProt P32710)